OptFlux repository model iTO977: Phospholipid Biosynthesis
Organism: Saccharomyces cerevisiae S288C
4 reactions and 2 genes.

1. inositol-1,4,5-trisphosphate 3-kinase, nucleus
   1D-myo-Inositol 1,4,5-trisphosphate_C6H15O15P3 + ATP[Nucleus]_C10H16N5O13P3 <=> 1D-myo-Inositol 1,3,4,5-tetrakisphosphate_C6H16O18P4 + ADP_C10H15N5O10P2  (cytoplasm)
   Genes: ARG82 Closed in the default model.

2. inositol-1,3,4,5-triphosphate 6-kinase, nucleus
   ATP_C10H16N5O13P3 + 1D-myo-Inositol 1,3,4,5-tetrakisphosphate_C6H16O18P4 <=> 1D-myo-Inositol 1,3,4,5,6-pentakisphosphate_C6H17O21P5 + ADP_C10H15N5O10P2  (cytoplasm)
   Genes: KCS1 or ARG82 Closed in the default model.

3. inositol-1,4,5,6- tetrakisphosphate 3-kinase, nucleus
   1D-myo-Inositol 1,4,5,6-tetrakisphosphate_C6H16O18P4 + ATP_C10H16N5O13P3 <=> 1D-myo-Inositol 1,3,4,5,6-pentakisphosphate_C6H17O21P5 + ADP_C10H15N5O10P2  (cytoplasm)
   Genes: ARG82 Closed in the default model.

4. inositol-1,4,5-triphosphate 6-kinase, nucleus
   1D-myo-Inositol 1,4,5-trisphosphate_C6H15O15P3 + ATP_C10H16N5O13P3 <=> 1D-myo-Inositol 1,4,5,6-tetrakisphosphate_C6H16O18P4 + ADP_C10H15N5O10P2  (cytoplasm)
   Genes: ARG82 Closed in the default model.

Genes: ARG82, KCS1